Reaction: 6alpha-hydroxycastasterone (MNXM1372035) + H2O (WATER) = 6-deoxocastasterone (MNXM735210) + O2 (MNXM735438)
Not balanced or not checked.

The same reaction in each source database:
- ModelSEED: O2 + 2 H+ + 6-Deoxocastasterone = H2O + 6alpha-Hydroxy-castasterone

Names: 6-Deoxocastasterone:brassinosteroid C6-oxidase; R07450
EC numbers: 1.14.-.-
Source identifiers: ModelSEED rxn07283
MetaNetX MNXR144599
